PHYHD1 (phytanoyl-CoA dioxygenase domain containing 1)
Signalling relations curated in SPIKE. Organism: Homo sapiens.

- Upstream: ATM regulates (effect not stated) PHYHD1 by phosphorylation [Matsuoka 2007, PMID 17525332]